MNXR116161: reaction in the MetaNetX namespace

Reaction: a [protein]-(L-serine/L-threonine) (MNXM147004) + ATP (MNXM3) = a [protein] (L-serine/L-threonine) phosphate (MNXM147953) + H(+) (MNXM1) + ADP (MNXM40333)
Mass and charge balanced.
Compounds:
- a [protein]-(L-serine/L-threonine) (MNXM147004; metacycM:Protein-L-serine-or-L-threonine), C3H4NO2*3, charge 0, SMILES [*]N[C@H](C([*])=O)C([*])O
- ATP (MNXM3; chebi:30616), C10H12N5O13P3, charge -4, SMILES NC1=NC=NC2=C1N=CN2[C@@H]1O[C@H](COP(=O)([O-])OP(=O)([O-])OP(=O)([O-])[O-])[C@@H](O)[C@H]1O
- a [protein] (L-serine/L-threonine) phosphate (MNXM147953; metacycM:Protein-Ser-or-Thr-phosphate), C3H3NO5P*3, charge -2, SMILES [*]N[C@H](C([*])=O)C([*])OP(=O)([O-])[O-]
- H(+) (MNXM1; mnx:PROTON), H, charge 1, SMILES [H+]
- ADP (MNXM40333; chebi:456216), C10H12N5O10P2, charge -3, SMILES NC1=NC=NC2=C1N=CN2[C@@H]1O[C@H](COP(=O)([O-])OP(=O)([O-])[O-])[C@@H](O)[C@H]1O
EC numbers: 2.7.11.1 (non-specific serine/threonine protein kinase); 2.7.11.11 (cAMP-dependent protein kinase); 2.7.11.12 (cGMP-dependent protein kinase); 2.7.11.13 (protein kinase C); 2.7.11.17 (calcium/calmodulin-dependent protein kinase); 2.7.11.21 (polo kinase); 2.7.11.22 (cyclin-dependent kinase); 2.7.11.31 ([hydroxymethylglutaryl-CoA reductase (NADPH)] kinase); 2.7.11.34 (NEK6-subfamily protein kinase); 2.7.11.d; 2.7.12.1 (dual-specificity kinase)

The same reaction in each source database:
- MetaCyc PROTEIN-KINASE-RXN: ATP + a [protein]-(L-serine/L-threonine) => ADP + a [protein] (L-serine/L-threonine) phosphate + H+
